Regulon: Rex regulon
Species: Anoxybacillus flavithermus WK1
Database: RegPrecise 3
Biological process: Energy metabolism
Effector: NADH
Regulator family: Rex
Regulator locus tag: Aflv_0208
Regulog: Rex - Bacillales
Regulator type: Transcription factor
Regulation mode: repressor
Size: 10 genes in 6 operons
Method: comparative genomics reconstruction; positions are relative to the first gene's start codon

Regulated operons:
- ndh2. Site: TTCGTGAATAAATTCACAAA at -76 (score 5.5). Genes: ndh2 (Aflv_2402): NADH dehydrogenase (EC 1.6.99.3).
- qoxA-qoxB-qoxC-qoxD. Site: TTTGTTCAATGAATCACAAT at -36 (score 5.2). Genes: qoxA (Aflv_0272): Cytochrome aa3-600 quinol oxidase (subunit II) (EC 1.9.3.-); qoxB (Aflv_0273): Cytochrome aa3-600 quinol oxidase (subunit I) (EC 1.9.3.-); qoxC (Aflv_0274): Cytochrome aa3-600 quinol oxidase (subunit III) (EC 1.9.3.-); qoxD (Aflv_0275): Cytochrome aa3-600 quinol oxidase (subunit IV) (EC 1.9.3.-).
- pflB-pflA. Site: TTTGATCAACTTTTCACAAA at -117 (score 5). Genes: pflB (Aflv_2793): Pyruvate formate-lyase (EC 2.3.1.54); pflA (Aflv_2794): Pyruvate formate-lyase activating enzyme (EC 1.97.1.4).
- ldh. Site: TTTGTGAAACAGTGTACAAT at -58 (score 5.4). Genes: ldh (Aflv_0889): L-lactate dehydrogenase (EC 1.1.1.27).
- adhE. Sites: TTTGTTCAATATTTCACAAT at -445 (score 6.1); TTTGCTCAATGTTTCACAAA at -97 (score 5.5). Genes: adhE (Aflv_2814): Alcohol dehydrogenase (EC 1.1.1.1), Fe-dependent; Acetaldehyde dehydrogenase (EC 1.2.1.10).
- Aflv_1436. Site: AGTGTGAAAAACATCACAAA at -43 (score 4.9). Genes: Aflv_1436: Nitrite transporter.
